MNXR101672: Mn(IV) Reductase

Reaction: 2 Outer Membrane Cytochrome c reduced (high potential) (MNXM146424) + manganese(4+) (MNXM61095) = 2 Outer Membrane Cytochrome c type oxidized (high potential) (MNXM146425) + Mn(2+) (MNXM2255)
Not balanced or not checked.
Compounds:
- Outer Membrane Cytochrome c reduced (high potential) (MNXM146424; biggM:omchr)
- manganese(4+) (MNXM61095; chebi:25158), Mn, charge 4, SMILES [Mn+4]
- Outer Membrane Cytochrome c type oxidized (high potential) (MNXM146425; biggM:omcho)
- Mn(2+) (MNXM2255; chebi:29035), Mn, charge 2, SMILES [Mn+2]

The same reaction in each source database:
- BiGG MNCYT (Mn(IV) Reductase): Manganese + 2 Outer Membrane Cytochrome c type oxidized (high potential) = Mn4+ + 2 Outer Membrane Cytochrome c reduced (high potential)
